Complex: CLB3-CDC28 kinase complex
Organism: Saccharomyces cerevisiae S288C
Complex Portal accession: CPX-336

Cyclin-dependent protein kinase complex required for the control of the cell cycle at the G2/M (mitosis) transition. Mitotic cyclin-CDKs (M-CDKs) regulate accurate chromosome segregation through mitosis.

Properties: CDKs have a two-lobed structure. The amino-terminal lobe contains beta-sheets, the carboxy-terminal lobe is rich in alpha-helices, and the active site is sandwiched in-between. In the cyclin-free, monomeric form the CDK catalytic cleft is closed by a region known as the T-loop, preventing enzymatic activity. Cyclin binding leads to a conformational change, enabling activation of catalytic activity.

Gene Ontology: cyclin-dependent protein serine/threonine kinase activity (GO:0004693); G2/M transition of mitotic cell cycle (GO:0000086); cyclin-dependent protein kinase holoenzyme complex (GO:0000307)

Components:
1. CDC28 (Cyclin-dependent kinase 1, UniProt P00546)
2. CLB3 (G2/mitotic-specific cyclin-3, UniProt P24870)

EC: 2.7.11.22
Evidence: biological system reconstruction evidence based on paralogy evidence used in manual assertion (ECO:0005546)